# Arginine and proline metabolism
KEGG reference pathway map00330
Class: Metabolism > Amino acid metabolism

Arginine succinyltransferase pathway, arginine => glutamate (module M00879):
Step 1: L-Arginine => N2-Succinyl-L-arginine. Reaction R00832: Succinyl-CoA + L-Arginine <=> CoA + N2-Succinyl-L-arginine [EC 2.3.1.109]. Catalysed by arginine N-succinyltransferase (astA, K00673). Genes: E. coli astA.
Step 2: N2-Succinyl-L-arginine => N2-Succinyl-L-ornithine. Reaction R04189: N2-Succinyl-L-arginine + 2 H2O <=> N2-Succinyl-L-ornithine + CO2 + 2 Ammonia [EC 3.5.3.23]. Catalysed by succinylarginine dihydrolase (astB, K01484). Genes: E. coli astB.
Step 3: N2-Succinyl-L-ornithine => N-Succinyl-L-glutamate 5-semialdehyde. Reaction R04217: N2-Succinyl-L-ornithine + 2-Oxoglutarate <=> N-Succinyl-L-glutamate 5-semialdehyde + L-Glutamate [EC 2.6.1.81]. Catalysed by succinylornithine aminotransferase (astC, K00840). Genes: E. coli astC.
Step 4: N-Succinyl-L-glutamate 5-semialdehyde => N-Succinyl-L-glutamate. Reaction R05049: N-Succinyl-L-glutamate 5-semialdehyde + NAD+ + H2O <=> N-Succinyl-L-glutamate + NADH + H+ [EC 1.2.1.71]. Catalysed by succinylglutamic semialdehyde dehydrogenase (astD, K06447). Genes: E. coli astD.
Step 5: N-Succinyl-L-glutamate => L-Glutamate. Reaction R00411: N-Succinyl-L-glutamate + H2O <=> L-Glutamate + Succinate [EC 3.5.1.96]. Catalysed by succinylglutamate desuccinylase (astE, K05526). Genes: E. coli astE.

Polyamine biosynthesis, arginine => agmatine => putrescine => spermidine (module M00133):
Step 1: L-Arginine => Agmatine. Reaction R00566: L-Arginine <=> Agmatine + CO2 [EC 4.1.1.19]. Catalysed by arginine decarboxylase (K01583); arginine decarboxylase (adiA, K01584); arginine decarboxylase (speA, K01585); arginine decarboxylase (pdaD, K02626). Genes: human AZIN2; Arabidopsis ADC1, ADC2; E. coli adiA, speA.
Step 2: Agmatine => Putrescine. Reaction R01157: Agmatine + H2O <=> Putrescine + Urea [EC 3.5.3.11]. Catalysed by agmatinase (speB, K01480). Genes: human AGMAT; E. coli speB.
Step 3: New starting compound: S-Adenosyl-L-methionine => S-Adenosylmethioninamine. Reaction R00178: S-Adenosyl-L-methionine + H+ <=> S-Adenosylmethioninamine + CO2 [EC 4.1.1.50]. Catalysed by S-adenosylmethionine decarboxylase (speD, AMD1, K01611). Genes: human AMD1; budding yeast SPE2; Arabidopsis SAMDC, AT3G25570, AT5G15950, BUD2; E. coli speD.
Step 4: S-Adenosylmethioninamine + Putrescine => Spermidine. Reaction R01920: S-Adenosylmethioninamine + Putrescine <=> 5'-Methylthioadenosine + Spermidine [EC 2.5.1.16]. Catalysed by spermidine synthase (speE, SRM, K00797); spermidine synthase / saccharopine dehydrogenase (NADP+, L-glutamate-forming) (SPE3-LYS9, K24034). Genes: human SRM; budding yeast SPE3; Arabidopsis SPDS1, SPDS2, SPDS3; E. coli speE.

GABA biosynthesis, eukaryotes, putrescine => GABA (module M00135):
Step 1: Putrescine => N-Acetylputrescine. Reaction R01156: N-Acetylputrescine + H2O <=> Acetate + Putrescine [EC 3.5.1.62]. Enzyme: acetylputrescine deacetylase.
Step 2: N-Acetylputrescine => N4-Acetylaminobutanal. Reaction R04025: N-Acetylputrescine + H2O + Oxygen <=> N4-Acetylaminobutanal + Ammonia + Hydrogen peroxide [EC 1.4.3.4]. Catalysed by monoamine oxidase (MAO, aofH, K00274). Genes: human MAOA, MAOB.
Step 3: N4-Acetylaminobutanal => 4-Acetamidobutanoate. Reaction R05050: N4-Acetylaminobutanal + NAD+ + H2O <=> 4-Acetamidobutanoate + NADH + H+ [EC 1.2.1.3]. Catalysed by aldehyde dehydrogenase (NAD+) (ALDH, K00128); aldehyde dehydrogenase family 9 member A1 (ALDH9A1, K00149); aldehyde dehydrogenase family 7 member A1 (ALDH7A1, K14085). Genes: human ALDH2, ALDH1B1, ALDH3A2, ALDH9A1, ALDH7A1; budding yeast ALD5, HFD1, ALD3, ALD2, ALD4, ALD6; Arabidopsis ALDH2B7, ALDH3H1, ALDH2B4, ALDH22A1, ALDH3I1, ALDH3F1, ALDH7B4.
Step 4: 4-Acetamidobutanoate => 4-Aminobutanoate. Reaction R01987: 4-Aminobutanoate + Acetate <=> 4-Acetamidobutanoate + H2O [EC 3.5.1.63]. Enzyme: 4-acetamidobutyrate deacetylase.

GABA biosynthesis, prokaryotes, putrescine => GABA (module M00136):
Step 1: Putrescine => gamma-L-Glutamylputrescine. Reaction R07414: ATP + L-Glutamate + Putrescine <=> ADP + Orthophosphate + gamma-L-Glutamylputrescine [EC 6.3.1.11]. Catalysed by gamma-glutamylputrescine synthase (puuA, K09470). Genes: E. coli puuA.
Step 2: gamma-L-Glutamylputrescine => gamma-Glutamyl-gamma-aminobutyraldehyde. Reaction R07415: gamma-L-Glutamylputrescine + H2O + Oxygen <=> gamma-Glutamyl-gamma-aminobutyraldehyde + Ammonia + Hydrogen peroxide [EC 1.4.3.-]. Catalysed by gamma-glutamylputrescine oxidase (puuB, ordL, K09471). Genes: E. coli puuB.
Step 3: gamma-Glutamyl-gamma-aminobutyraldehyde => 4-(L-gamma-Glutamylamino)butanoate. Reaction R07417: gamma-Glutamyl-gamma-aminobutyraldehyde + NAD+ + H2O <=> 4-(L-gamma-Glutamylamino)butanoate + NADH + H+ [EC 1.2.1.99, 1.2.1.-]. Catalysed by 4-(gamma-glutamylamino)butanal dehydrogenase (puuC, aldH, K09472). Genes: E. coli puuC. Alternatively: Reaction R07418: gamma-Glutamyl-gamma-aminobutyraldehyde + NADP+ + H2O <=> 4-(L-gamma-Glutamylamino)butanoate + NADPH + H+ [EC 1.2.1.99]. Catalysed by 4-(gamma-glutamylamino)butanal dehydrogenase (puuC, aldH, K09472). Genes: E. coli puuC.
Step 4: 4-(L-gamma-Glutamylamino)butanoate => 4-Aminobutanoate. Reaction R07419: 4-(L-gamma-Glutamylamino)butanoate + H2O <=> 4-Aminobutanoate + L-Glutamate [EC 3.5.1.94]. Catalysed by gamma-glutamyl-gamma-aminobutyrate hydrolase (puuD, K09473). Genes: E. coli puuD.

Creatine pathway (module M00047):
Step 1: L-Arginine <=> Guanidinoacetate. Reaction R00565: L-Arginine + Glycine <=> L-Ornithine + Guanidinoacetate [EC 2.1.4.1]. Catalysed by glycine amidinotransferase (GATM, K00613). Genes: human GATM.
Step 2: Guanidinoacetate => Creatine. Reaction R01883: S-Adenosyl-L-methionine + Guanidinoacetate <=> S-Adenosyl-L-homocysteine + Creatine [EC 2.1.1.2]. Catalysed by guanidinoacetate N-methyltransferase (GAMT, K00542). Genes: human GAMT.
Step 3: Creatine => Phosphocreatine. Reaction R01881: ATP + Creatine <=> ADP + Phosphocreatine [EC 2.7.3.2]. Catalysed by creatine kinase (K00933); creatine kinase M-type (CKM, K27382). Genes: human CKB, CKM, CKMT1B, CKMT2, CKMT1A.
Step 4: Phosphocreatine => Creatinine. Reaction R07420: Phosphocreatine <=> Creatinine + Orthophosphate. Non-enzymatic.

Proline biosynthesis, glutamate => proline (module M00015):
Step 1: L-Glutamate => L-Glutamyl 5-phosphate. Reaction R00239: ATP + L-Glutamate <=> ADP + L-Glutamyl 5-phosphate [EC 2.7.2.11]. Catalysed by glutamate 5-kinase (proB, K00931); delta-1-pyrroline-5-carboxylate synthetase (ALDH18A1, P5CS, K12657). Genes: human ALDH18A1; budding yeast PRO1, YHR033W; Arabidopsis P5CS1, P5CS2; E. coli proB.
Step 2: L-Glutamyl 5-phosphate => L-Glutamate 5-semialdehyde. Reaction R03313: L-Glutamate 5-semialdehyde + Orthophosphate + NADP+ <=> L-Glutamyl 5-phosphate + NADPH + H+ [EC 1.2.1.41]. Catalysed by glutamate-5-semialdehyde dehydrogenase (proA, K00147); delta-1-pyrroline-5-carboxylate synthetase (ALDH18A1, P5CS, K12657). Genes: human ALDH18A1; budding yeast PRO2; Arabidopsis P5CS1, P5CS2; E. coli proA.
Step 3: L-Glutamate 5-semialdehyde <=> (S)-1-Pyrroline-5-carboxylate. Reaction R03314: L-Glutamate 5-semialdehyde <=> (S)-1-Pyrroline-5-carboxylate + H2O. Non-enzymatic.
Step 4: (S)-1-Pyrroline-5-carboxylate <=> L-Proline. Reaction R01251: L-Proline + NADP+ <=> (S)-1-Pyrroline-5-carboxylate + NADPH + H+ [EC 1.5.1.2]. Catalysed by pyrroline-5-carboxylate reductase (proC, K00286). Genes: human PYCR2, PYCR1, PYCR3; budding yeast PRO3; Arabidopsis P5CR; E. coli proC.

Proline metabolism (module M00972):
Step 1: L-Ornithine <=> L-Glutamate 5-semialdehyde. Reaction R00667: L-Ornithine + 2-Oxoglutarate <=> L-Glutamate 5-semialdehyde + L-Glutamate [EC 2.6.1.13]. Catalysed by ornithine--oxo-acid transaminase (rocD, OAT, K00819). Genes: human OAT; budding yeast CAR2; Arabidopsis DELTA-OAT.
Step 2: L-Glutamate 5-semialdehyde <=> (S)-1-Pyrroline-5-carboxylate. Reaction R03314, as in step 3 of module M00015.
Step 3: (S)-1-Pyrroline-5-carboxylate <=> L-Proline. Reaction R01248: L-Proline + NAD+ <=> (S)-1-Pyrroline-5-carboxylate + NADH + H+ [EC 1.5.1.2]. Catalysed by pyrroline-5-carboxylate reductase (proC, K00286). Genes: human PYCR2, PYCR1, PYCR3; budding yeast PRO3; Arabidopsis P5CR; E. coli proC. Alternatively: Reaction R01251 (proC), as in step 4 of module M00015.
Step 4: L-Proline => (S)-1-Pyrroline-5-carboxylate. Reaction R01253: L-Proline + Quinone <=> (S)-1-Pyrroline-5-carboxylate + Hydroquinone [EC 1.5.5.2]. Catalysed by proline dehydrogenase (PRODH, fadM, K00318); RHH-type transcriptional regulator, proline utilization regulon repressor / proline dehydrogenase / delta 1-pyrroline-5-carboxylate dehydrogenase (putA, K13821). Genes: human PRODH; budding yeast PUT1; Arabidopsis ERD5, AT5G38710; E. coli putA.

Proline degradation, proline => glutamate (module M00970):
Step 1: L-Proline => (S)-1-Pyrroline-5-carboxylate. Reaction R01253 (PRODH, putA), as in step 4 of module M00972.
Step 2: (S)-1-Pyrroline-5-carboxylate <=> L-Glutamate 5-semialdehyde. Reaction R03314, as in step 3 of module M00015.
Step 3: L-Glutamate 5-semialdehyde => L-Glutamate. Reaction R13148: L-Glutamate 5-semialdehyde + NADP+ + H2O <=> L-Glutamate + NADPH + H+ [EC 1.2.1.88]. Catalysed by 1-pyrroline-5-carboxylate dehydrogenase (K00294); RHH-type transcriptional regulator, proline utilization regulon repressor / proline dehydrogenase / delta 1-pyrroline-5-carboxylate dehydrogenase (putA, K13821). Genes: human ALDH4A1; budding yeast PUT2; Arabidopsis ALDH12A1; E. coli putA.

Polyamine biosynthesis, arginine => ornithine => putrescine (module M00134):
Step 1: L-Arginine => L-Ornithine. Reaction R00551: L-Arginine + H2O <=> L-Ornithine + Urea [EC 3.5.3.1]. Catalysed by arginase (rocF, arg, K01476). Genes: human ARG1, ARG2; budding yeast CAR1; Arabidopsis ARGAH2, ARGAH1. Alternatively: Reaction R13308: L-Arginine + 2 H2O <=> L-Ornithine + CO2 + 2 Ammonia [EC 3.5.3.27]. Catalysed by arginine dihydrolase (argZ, K27545); arginine dihydrolase / ornithine cyclodeaminase (argZ, K27542).
Step 2: L-Ornithine => Putrescine. Reaction R00670: L-Ornithine <=> Putrescine + CO2 [EC 4.1.1.17]. Catalysed by ornithine decarboxylase (ODC1, speC, K01581). Genes: human ODC1; budding yeast SPE1; E. coli speF, speC.

Further reactions:
- L-Arginine => L-Arginine phosphate. Reaction R00554: ATP + L-Arginine <=> ADP + L-Arginine phosphate [EC 2.7.3.3]. Catalysed by arginine kinase (K00934).
- L-Arginine => N(omega)-Hydroxyarginine. Reaction R00558: L-Arginine + Oxygen + NADPH + H+ <=> N(omega)-Hydroxyarginine + NADP+ + H2O [EC 1.14.13.39]. Catalysed by nitric-oxide synthase, brain (NOS1, K13240); nitric-oxide synthase, inducible (NOS2, K13241); nitric-oxide synthase, endothelial (NOS3, K13242). Genes: human NOS1, NOS2, NOS3.
- N(omega)-Hydroxyarginine => Nitric oxide. Reaction R00111: NADPH + 2 N(omega)-Hydroxyarginine + 2 Oxygen + H+ <=> NADP+ + 2 Nitric oxide + 2 L-Citrulline + 2 H2O [EC 1.14.13.39]. Catalysed by nitric-oxide synthase, brain (NOS1, K13240); nitric-oxide synthase, inducible (NOS2, K13241); nitric-oxide synthase, endothelial (NOS3, K13242). Genes: human NOS1, NOS2, NOS3.
- N(omega)-Hydroxyarginine => Nitric oxide. Reaction R11713: 2 N(omega)-Hydroxyarginine + Reduced flavodoxin + 2 Oxygen <=> 2 L-Citrulline + 2 Nitric oxide + Oxidized flavodoxin + 2 H2O [EC 1.14.14.47]. Catalysed by nitric-oxide synthase, bacterial (nos, K00491).
- L-Arginine => 4-Guanidinobutanamide. Reaction R00559: L-Arginine + Oxygen <=> 4-Guanidinobutanamide + CO2 + H2O [EC 1.13.12.1]. Enzyme: arginine 2-monooxygenase.
- 4-Guanidinobutanamide => 4-Guanidinobutanoate. Reaction R03180: 4-Guanidinobutanamide + H2O <=> 4-Guanidinobutanoate + Ammonia [EC 3.5.1.4]. Catalysed by amidase (amiE, K01426). Genes: budding yeast AMD2; Arabidopsis AMI1, AT4G34880.
- 4-Guanidinobutanoate <=> 4-Aminobutanoate. Reaction R01990: 4-Guanidinobutanoate + H2O <=> 4-Aminobutanoate + Urea [EC 3.5.3.7]. Catalysed by guanidinobutyrase (gbuA, K12255); taurocyamine/4-guanidinobutanoate/3-guanidinopropanoate hydrolase (GDAH, AGMAT, K27001). Genes: human AGMAT.
- 4-Aminobutanoate => 4-Guanidinobutanoate. Reaction R01989: L-Arginine + 4-Aminobutanoate <=> L-Ornithine + 4-Guanidinobutanoate [EC 2.1.4.1]. Catalysed by glycine amidinotransferase (GATM, K00613). Genes: human GATM.
- 4-Aminobutanoate <=> Homocarnosine. Reaction R01991: ATP + L-Histidine + 4-Aminobutanoate <=> ADP + Orthophosphate + Homocarnosine [EC 6.3.2.11]. Catalysed by carnosine synthase (CRNS1, ATPGD1, K14755). Genes: human CARNS1.
- 4-Aminobutanoate => Homocarnosine. Reaction R01992: Homocarnosine + H2O <=> 4-Aminobutanoate + L-Histidine [EC 3.4.13.18, 3.4.13.20]. Catalysed by beta-Ala-His dipeptidase (CNDP1, K05604); cytosolic nonspecific dipeptidase (CNDP2, K08660). Genes: human CNDP1, CNDP2.
- L-Arginine <=> Octopine. Reaction R00562: Octopine + NAD+ + H2O <=> L-Arginine + Pyruvate + NADH + H+ [EC 1.5.1.11]. Catalysed by D-octopine dehydrogenase (ODH1, K23233).
- Octopine => L-Arginine. Reaction R12707: Octopine + H2O + Acceptor <=> L-Arginine + Pyruvate + Reduced acceptor. Catalysed by octopine oxidase subunit A (ooxA, K24954); octopine oxidase subunit B (ooxB, K24955).
- L-Arginine => 5-Guanidino-2-oxopentanoate. Reaction R08197: L-Arginine + Pyruvate <=> 5-Guanidino-2-oxopentanoate + L-Alanine [EC 2.6.1.84]. Catalysed by arginine:pyruvate transaminase (aruH, K12252).
- 5-Guanidino-2-oxopentanoate => 4-Guanidinobutanal. Reaction R03178: 5-Guanidino-2-oxopentanoate <=> 4-Guanidinobutanal + CO2 [EC 4.1.1.75]. Catalysed by 5-guanidino-2-oxopentanoate decarboxylase (aruI, K12253).
- 4-Guanidinobutanal => 4-Guanidinobutanoate. Reaction R03177: 4-Guanidinobutanal + NAD+ + H2O <=> 4-Guanidinobutanoate + NADH + H+ [EC 1.2.1.54]. Catalysed by 4-guanidinobutyraldehyde dehydrogenase / NAD-dependent aldehyde dehydrogenase (kauB, K12254).
- L-Arginine <=> 5-Guanidino-2-oxopentanoate. Reaction R11604: L-Arginine + H2O + Oxygen <=> 5-Guanidino-2-oxopentanoate + Ammonia + Hydrogen peroxide [EC 1.4.3.25]. Catalysed by L-arginine oxidase (K21639).
- L-Arginine => N(omega)-Hydroxyarginine. Reaction R11712: 2 L-Arginine + 2 Reduced flavodoxin + 2 Oxygen <=> 2 N(omega)-Hydroxyarginine + 2 Oxidized flavodoxin + 2 H2O [EC 1.14.14.47]. Catalysed by nitric-oxide synthase, bacterial (nos, K00491).
- Agmatine => N-Carbamoylputrescine. Reaction R01416: Agmatine + H2O <=> N-Carbamoylputrescine + Ammonia [EC 3.5.3.12]. Catalysed by agmatine deiminase (aguA, K10536). Genes: Arabidopsis EMB1873.
- N-Carbamoylputrescine => Putrescine. Reaction R01152: N-Carbamoylputrescine + H2O <=> Putrescine + CO2 + Ammonia [EC 3.5.1.53]. Catalysed by N-carbamoylputrescine amidase (aguB, K12251). Genes: Arabidopsis NLP1.
- Putrescine => 4-Aminobutyraldehyde. Reaction R01151: Putrescine + Oxygen + H2O <=> 4-Aminobutyraldehyde + Ammonia + Hydrogen peroxide [EC 1.4.3.10, 1.4.3.22]. Catalysed by putrescine oxidase (puo, K03343); diamine oxidase (AOC1, ABP1, K11182). Genes: human AOC1.
- 4-Aminobutyraldehyde => 4-Aminobutanoate. Reaction R01986: 4-Aminobutyraldehyde + NADP+ + H2O <=> 4-Aminobutanoate + NADPH + H+ [EC 1.2.1.3]. Catalysed by aldehyde dehydrogenase (NAD+) (ALDH, K00128); aldehyde dehydrogenase family 9 member A1 (ALDH9A1, K00149); aldehyde dehydrogenase family 7 member A1 (ALDH7A1, K14085). Genes: human ALDH2, ALDH1B1, ALDH3A2, ALDH9A1, ALDH7A1; budding yeast ALD5, HFD1, ALD3, ALD2, ALD4, ALD6; Arabidopsis ALDH2B7, ALDH3H1, ALDH2B4, ALDH22A1, ALDH3I1, ALDH3F1, ALDH7B4.
- 4-Aminobutyraldehyde => 4-Aminobutanoate. Reaction R02549: 4-Aminobutyraldehyde + NAD+ + H2O <=> 4-Aminobutanoate + NADH + H+ [EC 1.2.1.19, 1.2.1.3, 1.2.1.-]. Catalysed by aldehyde dehydrogenase (NAD+) (ALDH, K00128); aminobutyraldehyde dehydrogenase (prr, K00137); aldehyde dehydrogenase family 9 member A1 (ALDH9A1, K00149); 4-guanidinobutyraldehyde dehydrogenase / NAD-dependent aldehyde dehydrogenase (kauB, K12254); aldehyde dehydrogenase family 7 member A1 (ALDH7A1, K14085). Genes: human ALDH2, ALDH1B1, ALDH3A2, ALDH9A1, ALDH7A1; budding yeast ALD5, HFD1, ALD3, ALD2, ALD4, ALD6; Arabidopsis ALDH2B7, ALDH3H1, ALDH2B4, ALDH22A1, ALDH3I1, ALDH3F1, ALDH7B4; E. coli patD.
- Putrescine => N-Acetylputrescine. Reaction R01154: Acetyl-CoA + Putrescine <=> CoA + N-Acetylputrescine [EC 2.3.1.57]. Catalysed by diamine N-acetyltransferase (speG, SAT, K00657). Genes: human SAT2, SAT1; E. coli speG.
- Putrescine => 4-Aminobutyraldehyde. Reaction R01155: Putrescine + 2-Oxoglutarate <=> 4-Aminobutyraldehyde + L-Glutamate [EC 2.6.1.29, 2.6.1.82]. Catalysed by putrescine aminotransferase (patA, K09251). Genes: E. coli patA.
- Putrescine => 4-Aminobutyraldehyde. Reaction R08714: Putrescine + Pyruvate <=> 4-Aminobutyraldehyde + L-Alanine [EC 2.6.1.113, 2.6.1.-]. Catalysed by putrescine---pyruvate transaminase (spuC, K12256).
- L-Aspartate 4-semialdehyde + Putrescine => Carboxyspermidine. Reaction R09079: Putrescine + L-Aspartate 4-semialdehyde + NADPH + H+ <=> Carboxyspermidine + H2O + NADP+ [EC 1.5.1.43]. Catalysed by carboxynorspermidine synthase (cansdh, K13746).
- Carboxyspermidine => Spermidine. Reaction R09081: Carboxyspermidine <=> Spermidine + CO2 [EC 4.1.1.96]. Catalysed by carboxynorspermidine decarboxylase (nspC, K13747).
- Spermidine => 4-Aminobutyraldehyde. Reaction R01914: Spermidine + Oxygen + H2O <=> 1,3-Diaminopropane + 4-Aminobutyraldehyde + Hydrogen peroxide [EC 1.5.3.14, 1.5.99.6]. Catalysed by spermidine dehydrogenase (spdH, K00316); polyamine oxidase (MPAO, PAO1, K13366). Genes: Arabidopsis PAO1.
- Spermidine => 4-Aminobutyraldehyde. Reaction R01915: Spermidine + Acceptor + H2O <=> 1,3-Diaminopropane + 4-Aminobutyraldehyde + Reduced acceptor [EC 1.5.99.6]. Catalysed by spermidine dehydrogenase (spdH, K00316).
- S-Adenosylmethioninamine + Spermidine => Spermine. Reaction R02869: S-Adenosylmethioninamine + Spermidine <=> 5'-Methylthioadenosine + Spermine [EC 2.5.1.22]. Catalysed by spermine synthase (SMS, K00802). Genes: human SMS; budding yeast SPE4.
- Spermine => Spermidine. Reaction R09076: Spermine + Oxygen + H2O <=> Spermidine + 3-Aminopropanal + Hydrogen peroxide [EC 1.5.3.16, 1.5.3.17]. Catalysed by spermine oxidase (SMOX, PAO5, K12259); polyamine oxidase (MPAO, PAO1, K13366); polyamine oxidase (FMS1, K13367); polyamine oxidase (PAO4, PAO3, K17839). Genes: human SMOX; budding yeast FMS1; Arabidopsis PAO5, PAO1, PAO4, PAO2, PAO3.
- Spermidine => Putrescine. Reaction R09077: Spermidine + Oxygen + H2O <=> Putrescine + 3-Aminopropanal + Hydrogen peroxide [EC 1.5.3.17]. Catalysed by polyamine oxidase (FMS1, K13367); polyamine oxidase (PAO4, PAO3, K17839). Genes: budding yeast FMS1; Arabidopsis PAO4, PAO2, PAO3.
- p-Coumaroyl-CoA + Putrescine => p-Coumaroylputrescine. Reaction R09256: p-Coumaroyl-CoA + Putrescine <=> CoA + p-Coumaroylputrescine [EC 2.3.1.-]. Catalysed by agmatine coumaroyltransferase (ACT, K14329). Genes: Arabidopsis AACT1.
- Feruloyl-CoA + Putrescine => Feruloylputrescine. Reaction R09257: Feruloyl-CoA + Putrescine <=> CoA + Feruloylputrescine [EC 2.3.1.-]. Catalysed by agmatine coumaroyltransferase (ACT, K14329). Genes: Arabidopsis AACT1.
- Agmatine => N1-[(S)-3-amino-3-carboxypropyl]agmatine. Reaction R13291: N1-[(S)-3-amino-3-carboxypropyl]agmatine + NADP+ + H2O <=> Agmatine + L-Aspartate 4-semialdehyde + NADPH + H+ [EC 1.5.1.55]. Catalysed by carboxyaminopropylagmatine dehydrogenase (capadh, K27502).
- N1-[(S)-3-amino-3-carboxypropyl]agmatine => N1-(3-Aminopropyl)agmatine. Reaction R13284: N1-[(S)-3-amino-3-carboxypropyl]agmatine <=> N1-(3-Aminopropyl)agmatine + CO2 [EC 4.1.1.127]. Catalysed by carboxyaminopropylagmatine decarboxylase (capadc, K27684).
- N1-(3-Aminopropyl)agmatine => Urea + Spermidine. Reaction R10347: N1-(3-Aminopropyl)agmatine + H2O <=> Spermidine + Urea [EC 3.5.3.24]. Catalysed by N1-aminopropylagmatine ureohydrolase (apauh, K27683).
- Guanidinoacetate <=> Phosphoguanidinoacetate. Reaction R02575: ATP + Guanidinoacetate <=> ADP + Phosphoguanidinoacetate [EC 2.7.3.1]. Enzyme: guanidinoacetate kinase.
- Creatine => Urea + Sarcosine. Reaction R01566: Creatine + H2O <=> Sarcosine + Urea [EC 3.5.3.3]. Catalysed by creatinase (K08688).
- Creatinine <=> Creatine. Reaction R01884: Creatinine + H2O <=> Creatine [EC 3.5.2.10]. Catalysed by creatinine amidohydrolase (K01470).
- Creatinine => N-Methylhydantoin. Reaction R02922: Creatinine + H2O <=> N-Methylhydantoin + Ammonia [EC 3.5.4.21]. Catalysed by cytosine/creatinine deaminase (codA, K01485); cytosine/creatinine deaminase (FCY1, K03365). Genes: budding yeast FCY1; E. coli codA.
- N-Methylhydantoin <=> N-Carbamoylsarcosine. Reaction R03187: ATP + N-Methylhydantoin + 2 H2O <=> ADP + Orthophosphate + N-Carbamoylsarcosine [EC 3.5.2.14]. Catalysed by N-methylhydantoinase A (hyuA, K01473); N-methylhydantoinase B (hyuB, K01474).
- N-Carbamoylsarcosine => Sarcosine. Reaction R01563: N-Carbamoylsarcosine + H2O <=> Sarcosine + CO2 + Ammonia [EC 3.5.1.59]. Catalysed by N-carbamoylsarcosine amidase (K08687).
- L-Glutamate 5-semialdehyde => L-Glutamate. Reaction R00245: L-Glutamate 5-semialdehyde + NAD+ + H2O <=> L-Glutamate + NADH + H+ [EC 1.2.1.88]. Catalysed by 1-pyrroline-5-carboxylate dehydrogenase (K00294); RHH-type transcriptional regulator, proline utilization regulon repressor / proline dehydrogenase / delta 1-pyrroline-5-carboxylate dehydrogenase (putA, K13821). Genes: human ALDH4A1; budding yeast PUT2; Arabidopsis ALDH12A1; E. coli putA.
- L-Glutamate 5-semialdehyde => N-Acetyl-L-glutamate 5-semialdehyde. Reaction R12085: Acetyl-CoA + L-Glutamate 5-semialdehyde <=> CoA + N-Acetyl-L-glutamate 5-semialdehyde [EC 2.3.1.271]. Catalysed by L-glutamate-5-semialdehyde N-acetyltransferase (MRP, K22842).
- (S)-1-Pyrroline-5-carboxylate => L-Glutamate. Reaction R00707: (S)-1-Pyrroline-5-carboxylate + NAD+ + 2 H2O <=> L-Glutamate + NADH + H+ [EC 1.2.1.88]. Catalysed by 1-pyrroline-5-carboxylate dehydrogenase (K00294); RHH-type transcriptional regulator, proline utilization regulon repressor / proline dehydrogenase / delta 1-pyrroline-5-carboxylate dehydrogenase (putA, K13821). Genes: human ALDH4A1; budding yeast PUT2; Arabidopsis ALDH12A1; E. coli putA.
- L-Proline => Hydroxyproline. Reaction R01252: L-Proline + 2-Oxoglutarate + Oxygen <=> Hydroxyproline + Succinate + CO2 [EC 1.14.11.2, 1.14.11.57]. Catalysed by prolyl 4-hydroxylase (P4HA, K00472). Genes: human P4HA3, P4HA1, P4HA2; Arabidopsis AT1G20270, P4H5, P4H13, AT-P4H-1, P4H2, AT3G28480, AT3G28490, AT4G25600, AT4G33910, AT4G35810, AT4G35820, AT5G18900, AT5G66060.
- Hydroxyproline => L-1-Pyrroline-3-hydroxy-5-carboxylate. Reaction R03295: Hydroxyproline + Quinone <=> L-1-Pyrroline-3-hydroxy-5-carboxylate + Hydroquinone [EC 1.5.5.3]. Catalysed by hydroxyproline dehydrogenase (PRODH2, K11394). Genes: human PRODH2.
- L-1-Pyrroline-3-hydroxy-5-carboxylate => Hydroxyproline. Reaction R03291: Hydroxyproline + NAD+ <=> L-1-Pyrroline-3-hydroxy-5-carboxylate + NADH + H+ [EC 1.5.1.2]. Catalysed by pyrroline-5-carboxylate reductase (proC, K00286). Genes: human PYCR2, PYCR1, PYCR3; budding yeast PRO3; Arabidopsis P5CR; E. coli proC.
- Hydroxyproline => (S)-1-Pyrroline-5-carboxylate. Reaction R11819: Hydroxyproline <=> (S)-1-Pyrroline-5-carboxylate + H2O [EC 4.2.1.172]. Catalysed by trans-4-hydroxy-L-proline dehydratase (pflD, K23121).
- L-1-Pyrroline-3-hydroxy-5-carboxylate => Hydroxyproline. Reaction R03293: Hydroxyproline + NADP+ <=> L-1-Pyrroline-3-hydroxy-5-carboxylate + NADPH + H+ [EC 1.5.1.2]. Catalysed by pyrroline-5-carboxylate reductase (proC, K00286). Genes: human PYCR2, PYCR1, PYCR3; budding yeast PRO3; Arabidopsis P5CR; E. coli proC.
- L-1-Pyrroline-3-hydroxy-5-carboxylate <=> L-4-Hydroxyglutamate semialdehyde. Reaction R04443: L-1-Pyrroline-3-hydroxy-5-carboxylate + H2O <=> L-4-Hydroxyglutamate semialdehyde.
- L-4-Hydroxyglutamate semialdehyde => L-erythro-4-Hydroxyglutamate. Reaction R05051: L-erythro-4-Hydroxyglutamate + NADH + H+ <=> L-4-Hydroxyglutamate semialdehyde + NAD+ + H2O [EC 1.2.1.88]. Catalysed by 1-pyrroline-5-carboxylate dehydrogenase (K00294); RHH-type transcriptional regulator, proline utilization regulon repressor / proline dehydrogenase / delta 1-pyrroline-5-carboxylate dehydrogenase (putA, K13821). Genes: human ALDH4A1; budding yeast PUT2; Arabidopsis ALDH12A1; E. coli putA.
- L-erythro-4-Hydroxyglutamate => (4R)-4-Hydroxy-2-oxoglutarate. Reaction R05052: L-erythro-4-Hydroxyglutamate + 2-Oxoglutarate <=> (4R)-4-Hydroxy-2-oxoglutarate + L-Glutamate [EC 2.6.1.1, 2.6.1.23]. Catalysed by aspartate aminotransferase, chloroplastic (ASP5, K00811); aspartate aminotransferase (aspB, K00812); aspartate aminotransferase (aspC, K00813); aspartate aminotransferase (yhdR, K11358); aspartate aminotransferase, cytoplasmic (GOT1, AAT2, K14454); aspartate aminotransferase, mitochondrial (GOT2, K14455). Genes: human GOT1L1, GOT1, GOT2; budding yeast AAT2, AAT1; Arabidopsis ASP5, ASP4, ASP3, ASP2, ASP1; E. coli aspC.
- (4R)-4-Hydroxy-2-oxoglutarate => Glyoxylate + Pyruvate. Reaction R00471: (4R)-4-Hydroxy-2-oxoglutarate <=> Pyruvate + Glyoxylate [EC 4.1.3.16]. Catalysed by 4-hydroxy-2-oxoglutarate aldolase (HOGA1, K18123). Genes: human HOGA1.
- L-erythro-4-Hydroxyglutamate => (4R)-4-Hydroxy-2-oxoglutarate. Reaction R05053: D-Aspartate + (4R)-4-Hydroxy-2-oxoglutarate <=> Oxaloacetate + L-erythro-4-Hydroxyglutamate [EC 2.6.1.21]. Catalysed by D-alanine transaminase (dat, K00824).
- L-1-Pyrroline-3-hydroxy-5-carboxylate => L-erythro-4-Hydroxyglutamate. Reaction R04444: L-1-Pyrroline-3-hydroxy-5-carboxylate + NAD+ + 2 H2O <=> L-erythro-4-Hydroxyglutamate + NADH + H+ [EC 1.2.1.88]. Catalysed by 1-pyrroline-5-carboxylate dehydrogenase (K00294); RHH-type transcriptional regulator, proline utilization regulon repressor / proline dehydrogenase / delta 1-pyrroline-5-carboxylate dehydrogenase (putA, K13821). Genes: human ALDH4A1; budding yeast PUT2; Arabidopsis ALDH12A1; E. coli putA.
- L-1-Pyrroline-3-hydroxy-5-carboxylate => L-erythro-4-Hydroxyglutamate. Reaction R04445: L-1-Pyrroline-3-hydroxy-5-carboxylate + NADP+ + 2 H2O <=> L-erythro-4-Hydroxyglutamate + NADPH + H+ [EC 1.2.1.88]. Catalysed by 1-pyrroline-5-carboxylate dehydrogenase (K00294); RHH-type transcriptional regulator, proline utilization regulon repressor / proline dehydrogenase / delta 1-pyrroline-5-carboxylate dehydrogenase (putA, K13821). Genes: human ALDH4A1; budding yeast PUT2; Arabidopsis ALDH12A1; E. coli putA.
- Reaction R01255: L-Proline <=> D-Proline [EC 5.1.1.4]. Catalysed by proline racemase (prdF, K01777).
- D-Proline => 5-Aminopentanoate. Reaction R02825: 5-Aminopentanoate <=> D-Proline [EC 1.21.4.1, 1.4.1.12]. Catalysed by D-proline reductase (dithiol) PrdA (prdA, K10793); D-proline reductase (dithiol) PrdB (prdB, K10794); 2,4-diaminopentanoate dehydrogenase (ord, K21672).
- D-Proline => 1-Pyrroline-2-carboxylate. Reaction R02894: D-Proline + Oxygen <=> 1-Pyrroline-2-carboxylate + Hydrogen peroxide [EC 1.4.3.3]. Catalysed by D-amino-acid oxidase (DAO, aao, K00273). Genes: human DAO.
- 1-Pyrroline-2-carboxylate => L-Proline. Reaction R01246: L-Proline + NAD+ <=> 1-Pyrroline-2-carboxylate + NADH + H+ [EC 1.5.1.1, 1.5.1.49]. Catalysed by 1-pyrroline-2-carboxylate reductase [NAD(P)H] (lhpI, K19742); 1-piperideine-2-carboxylate/1-pyrroline-2-carboxylate reductase [NAD(P)H] (lhpI, K19743). Genes: Arabidopsis AT5G52810.
- 1-Pyrroline-2-carboxylate => L-Proline. Reaction R01249: L-Proline + NADP+ <=> 1-Pyrroline-2-carboxylate + NADPH + H+ [EC 1.5.1.1, 1.5.1.21, 1.5.1.49]. Catalysed by 1-pyrroline-2-carboxylate reductase [NAD(P)H] (lhpI, K19742); 1-piperideine-2-carboxylate/1-pyrroline-2-carboxylate reductase [NAD(P)H] (lhpI, K19743). Genes: Arabidopsis AT5G52810.
- 1-Pyrroline-2-carboxylate => 5-Amino-2-oxopentanoic acid. Reaction R03249: 5-Amino-2-oxopentanoic acid <=> 1-Pyrroline-2-carboxylate + H2O. Non-enzymatic.
- D-Proline => 1-Pyrroline-2-carboxylate. Reaction R09496: D-Proline + Acceptor <=> 1-Pyrroline-2-carboxylate + Reduced acceptor [EC 1.5.99.13]. Catalysed by D-proline dehydrogenase (dpd, K17851).
- L-Ornithine <=> L-Proline. Reaction R00671: L-Ornithine <=> L-Proline + Ammonia [EC 4.3.1.12]. Catalysed by ornithine cyclodeaminase (ocd, K01750); arginine dihydrolase / ornithine cyclodeaminase (argZ, K27542).
- Peptide => L-Proline. Reaction R00135: Peptide + H2O <=> L-Proline + Peptide [EC 3.4.11.5]. Catalysed by proline iminopeptidase (pip, K01259); cytosol aminopeptidase (LAP3, K11142). Genes: human LAP3; Arabidopsis PIP.
- Nopaline <=> L-Arginine. Reaction R00563: Nopaline + NADP+ + H2O <=> L-Arginine + 2-Oxoglutarate + NADPH + H+ [EC 1.5.1.19]. Catalysed by D-nopaline dehydrogenase (nos, K00296).
- 4-Oxoproline => Hydroxyproline. Reaction R03290: Hydroxyproline + NAD+ <=> 4-Oxoproline + NADH + H+.
- 4-Oxoproline => Hydroxyproline. Reaction R03292: Hydroxyproline + NADP+ <=> 4-Oxoproline + NADPH + H+.
- trans-3-Hydroxy-L-proline => 1-Pyrroline-2-carboxylate. Reaction R04374: trans-3-Hydroxy-L-proline <=> 1-Pyrroline-2-carboxylate + H2O [EC 4.2.1.77]. Catalysed by trans-L-3-hydroxyproline dehydratase (L3HYPDH, K18384); trans-L-3-hydroxyproline dehydratase (lhpL, K22548). Genes: human L3HYPDH.
- 1,3-Diaminopropane + L-Aspartate 4-semialdehyde => Carboxynorspermidine. Reaction R09080: 1,3-Diaminopropane + L-Aspartate 4-semialdehyde + NADPH + H+ <=> Carboxynorspermidine + H2O + NADP+ [EC 1.5.1.43]. Catalysed by carboxynorspermidine synthase (cansdh, K13746).
- Carboxynorspermidine => Norspermidine. Reaction R09082: Carboxynorspermidine <=> Norspermidine + CO2 [EC 4.1.1.96]. Catalysed by carboxynorspermidine decarboxylase (nspC, K13747).
- cis-3-Hydroxy-L-proline => 1-Pyrroline-2-carboxylate. Reaction R11625: cis-3-Hydroxy-L-proline <=> 1-Pyrroline-2-carboxylate + H2O [EC 4.2.1.171]. Catalysed by cis-L-3-hydroxyproline dehydratase (lhpI, K09123); cis-L-3-hydroxyproline dehydratase (c3lhypd, K21624).
- Nopaline => L-Arginine. Reaction R12706: Nopaline + H2O + Acceptor <=> L-Arginine + 2-Oxoglutarate + Reduced acceptor. Catalysed by nopaline oxidase subunit A (noxA, K24952); nopaline oxidase subunit B (noxB, K24953).

Other orthologs on the map:
- guanidinobutyrase / D-arginase (gbh, K25365) [EC 3.5.3.7, 3.5.3.10]
- ornithine cyclodeaminase (K28013) [EC 4.3.1.12]

Modules:
- Polyamine biosynthesis, arginine => ornithine => putrescine (M00134)
- Polyamine biosynthesis, arginine => agmatine => putrescine => spermidine (M00133)
- GABA biosynthesis, eukaryotes, putrescine => GABA (M00135)
- GABA biosynthesis, prokaryotes, putrescine => GABA (M00136)
- Creatine pathway (M00047)
- Proline biosynthesis, glutamate => proline (M00015)
- Arginine succinyltransferase pathway, arginine => glutamate (M00879)
- Proline degradation, proline => glutamate (M00970)
- Proline metabolism (M00972)

Network elements (human):
- Creatine pathway (N01612)
- Proline biosynthesis, Orn to Pro (N01618)
- Proline degradation (N01622)
- Spermine biosynthesis (N01623)

Related pathways:
- Citrate cycle (TCA cycle) (map00020)
- Arginine biosynthesis (map00220)
- Alanine, aspartate and glutamate metabolism (map00250)
- Glycine, serine and threonine metabolism (map00260)
- Cysteine and methionine metabolism (map00270)
- Lysine degradation (map00310)
- beta-Alanine metabolism (map00410)
- D-Amino acid metabolism (map00470)
- Glutathione metabolism (map00480)
- Glyoxylate and dicarboxylate metabolism (map00630)
- Butanoate metabolism (map00650)
- Pantothenate and CoA biosynthesis (map00770)
- Tropane, piperidine and pyridine alkaloid biosynthesis (map00960)

Cross-references:
- GO: 0006525 0006560

References:
- Haake P and Allen GW. Studies on phosphorylation by phosphoroguanidinates. The mechanism of action of creatine: ATP transphosphorylase (creatine kinase). Proc Natl Acad Sci U S A 68:2691-3 (1971) PMID:5288244
- Kurihara S et al. Gamma-glutamyl-gamma-aminobutyrate hydrolase in the putrescine utilization pathway of Escherichia coli K-12. FEMS Microbiol Lett 256:318-23 (2006) doi:10.1111/j.1574-6968.2006.00137.x
- Kurihara S et al. A novel putrescine utilization pathway involves gamma-glutamylated intermediates of Escherichia coli K-12. J Biol Chem 280:4602-8 (2005) doi:10.1074/jbc.M411114200
- PubMed ids linked to this entry: 15590624, 16499623, 5288244
